Quazolast (USAN/INN)
KEGG drug D05670

Properties
  Formula: C12H7ClN2O3
  Exact mass: 262.0145
  Mol weight: 262.6486

Efficacy
  Antiasthmatic, Mediator release inhibitor

Comment
  leukotriene biosynthesis inhibitor

Cross-references
  CAS: 86048-40-0
  PubChem: 47207331
  ChEBI: 177663
  LigandBox: D05670
  NIKKAJI: J22.807I
